Reaction: 3-oxododecanoate carboxy-lyase
KEGG reaction R03747

[Equation]
3-Oxododecanoic acid <=> 2-Undecanone + CO2

[Compounds]
- CO2 (C00011, CO2)
- 2-Undecanone (C01875, C11H22O)
- 3-Oxododecanoic acid (C02367, C12H22O3)

[Substrate-product pairs]
- 2-Undecanone / 3-Oxododecanoic acid (RC00040)

[Enzymes]
- 3-oxolaurate decarboxylase (EC 4.1.1.56)

[Cross-references]
- RHEA: 13388
